Relations of Homo sapiens IKBKB in INOH, through Pathway Commons
Pathway Commons derived these pairs by rule from the database's reactions. Any PMIDs belong to those reactions, and may not test the pair. Where INOH names a whole class, such as kinases, every member is listed, tested or not.

IKBKB changes the state of AKT1 [PMID 13678960, 15996891, 16303314]; AKT2 [PMID 13678960, 15996891, 16303314]; AKT3 [PMID 13678960, 15996891, 16303314].
IKBKB controls phosphorylation of AKT1 [PMID 15996891, 16303314]; AKT2 [PMID 15996891, 16303314]; AKT3 [PMID 15996891, 16303314].